Analysis of DEGs involved in carbon fixation under osmotic stress
Transcriptome Analysis of Native Kentucky Bluegrass (Poa pratensis L.) in Response to Osmotic Stress. Jinjing Cheng, et al. Plants (Basel). 2023 Dec;12(23). PMC10708062, F8

Analysis of DEGs involved in carbon fixation under osmotic stress. (a) The expression patterns of DEGs involved in carbon fixation; (b) major metabolism pathway and key enzymes of carbon fixation. The green digits represent down-regulated DEGs. Schemes were retrieved from KEGG (ko00710). The dashed lines represent participation, the dashed boxes represent pathway, the solid lines represent synthesis. The color spectrum of heat map ranging from white to blue represents Log2FC values from high to low, |Log2FC| ≥ 1

Possible Homo sapiens genes, matched automatically to the figure's text: RPE, RPIA, MDH2
